veliparib
Mus musculus, Comparative Toxicogenomics Database, MeSH C521013

Veliparib results in decreased activity of protein:
- Parp1 (PMID 22158865)

Interactions in context:
- veliparib inhibits the reaction [S100B protein results in increased expression of IL1B mRNA] (PMID 27444121)
- veliparib inhibits the reaction [S100B protein results in increased expression of NOS2 mRNA] (PMID 27444121)
- [veliparib results in decreased activity of PARP1 protein] which results in increased susceptibility to Camptothecin (PMID 22158865)
- PTEN protein results in decreased susceptibility to veliparib (PMID 20530668)

Effects on cell and tissue processes:
- veliparib results in decreased histone H3 acetylation, in NIH 3T3 Cells (PMID 26636673)
- veliparib results in decreased histone H4 acetylation, in NIH 3T3 Cells (PMID 26636673)
- veliparib inhibits the reaction [S100B protein results in increased positive regulation of microglial cell activation], in Brain (PMID 27444121)
- veliparib results in decreased protein poly-ADP-ribosylation, in NIH 3T3 Cells (PMID 26636673)
- veliparib inhibits the reaction [S100B protein results in increased regulation of cell shape], in Microglia, Cells, Cultured (PMID 27444121)
